AGAP3 (Homo sapiens): relations recorded in Comparative Toxicogenomics Database
This database curates links between chemicals and genes. Its gene-to-gene pairs are inferred by rule, often only because both genes are linked to the same chemical, so the cited papers may not show a direct effect.

AGAP3 has its state changed by CXCL8 [PMID 25435355, 28238931]; HSPA1A [PMID 25435355, 31730894].
AGAP3 is affected by 5-fluorouracil [PMID 16709241]; Arsenic [PMID 25304211]; CH-223191 [PMID 28655636]; FR900359 [PMID 37730182]; N(alpha)-methyl-L-tryptophan [PMID 31054353]; all-trans-retinoic acid [PMID 33167477]; benzo[a]pyrene [PMID 25435355]; bisphenol A [PMID 25047013, 25181051, 33243503, 33670352, 34947998]; calcitriol [PMID 16002434]; crocidolite asbestos [PMID 29523930]; gallic acid [PMID 34408198]; kojic acid [PMID 16595896]; progesterone [PMID 18037150]; rotenone [PMID 29955902]; sunitinib [PMID 31533062]; valproic acid [PMID 17292431, 25979313, 29154799].